One subsystem of OptFlux repository model Arabidopsis_core_model, a genome-scale metabolic model of Arabidopsis thaliana: 89 reactions.

1. Export fatty acid precursor
   Malonyl-acyl-carrier-protein → H+, proton + Acyl-carrier protein  (chloroplast)

Boundary reactions, cytosol, leaves the system: O2, oxygen; Alanine; Arginine; Asparagine; Aspartate; Cysteine; Glutamine; Glutamate; Glycine; Histidine; Isoleucine; Leucine; Lysine; Methionine; Phenylalanine; Proline; Serine; Threonine; Tryptophan; Tyrosine; Valine; Glucose; Fructose; Sucrose; Cellulose, 3 repeat units; Maltose; Trehalose.

Boundary reactions, chloroplast, leaves the system: Alanine; Arginine; Asparagine; Aspartate; Cysteine; Glutamine; Glutamate; Glycine; Histidine; Isoleucine; Leucine; Lysine; Methionine; Phenylalanine; Proline; Serine; Threonine; Tryptophan; Tyrosine; Valine; Starch, X+3 glucose units.

Boundary reactions, mitochondrion, leaves the system: Alanine; Arginine; Asparagine; Aspartate; Cysteine; Glutamine; Glutamate; Glycine; Histidine; Isoleucine; Leucine; Lysine; Methionine; Phenylalanine; Proline; Serine; Threonine; Tryptophan; Tyrosine; Valine.

Boundary reactions, peroxisome, leaves the system: Alanine; Arginine; Asparagine; Aspartate; Cysteine; Glutamine; Glutamate; Glycine; Histidine; Isoleucine; Leucine; Lysine; Methionine; Phenylalanine; Proline; Serine; Threonine; Tryptophan; Tyrosine; Valine.

Subsystem: export